MNXR193102: reaction in the MetaNetX namespace

Reaction: L-dehydroascorbate + H2O = 2,3-dioxo-L-gulonate
Mass and charge balanced.

The same reaction in each source database:
- MetaCyc RXN-21400: dehydroascorbate + H2O => 2,3-didehydro-L-gulonate
- Rhea 70299: L-dehydroascorbate + H2O = 2,3-dioxo-L-gulonate
